KLK9 (kallikrein-related peptidase 9)
Signalling relations curated in SPIKE. Organism: Homo sapiens.

Member of: Kallikreins (family)